Kinase: MAP3K5 (mitogen-activated protein kinase kinase kinase 5)
Organism: Homo sapiens
Source: PhosphoSitePlus kinase-substrate dataset
Notation: residue and position, then seven residues on each side, with modifiable residues in lower case

Substrates (13):
- CDKN1A (cyclin dependent kinase inhibitor 1A): S98 GGRRPGTsPALLQGT (in vivo and in vitro)
- DAXX (death domain associated protein): S176 TNAENTAsQsPRTRG (in vivo and in vitro); S184 QsPRTRGsRRQIQRL (in vivo and in vitro)
- MAP2K3 (mitogen-activated protein kinase kinase 3): S218 IsGyLVDsVAKtMDA in Pkinase (in vitro)
- MAP2K4 (mitogen-activated protein kinase kinase 4): T261 LVDsIAKtRDAGCRP in Pkinase (in vivo)
- MAP2K6 (mitogen-activated protein kinase kinase 6): S207 IsGyLVDsVAKtIDA in Pkinase (in vitro)
- MAP3K5 (mitogen-activated protein kinase kinase kinase 5): T838 GINPCTEtFTGtLQY in Pkinase (in vitro); T842 CTEtFTGtLQYMAPE in Pkinase (in vitro); T813 GDNVLINtySGVLKI in Pkinase (in vitro); S966 NEYLRsIsLPVPVLV (in vitro)
- MAPK14 (mitogen-activated protein kinase 14): T180 RHtDDEMtGyVAtRW in Pkinase (in vivo); Y182 tDDEMtGyVAtRWYR in Pkinase (in vivo)
- MAPK8 (mitogen-activated protein kinase 8): Y185 tsFMMtPyVVtRYYR in Pkinase (in vivo); T183 AGtsFMMtPyVVtRY in Pkinase (in vivo)
- MAPRE1 (microtubule associated protein RP/EB family member 1): S40 TKIEQLCsGAAYCQF in CH (in vivo and in vitro); T206 QVNVLKLtVEDLEkE (in vivo and in vitro); T154 NkPkkPLtssSAAPQ (in vivo and in vitro)
- PDPK1 (3-phosphoinositide dependent protein kinase 1): S398 SSssHsLsASDTGLP (in vitro); S394 QVSSSSssHsLsASD (in vitro)
- SIAH1 (siah E3 ubiquitin protein ligase 1): T74 PKLtCCPtCRGPLGS (in vivo and in vitro); T239 RRLtWEAtPRSIHEG in Sina (in vivo and in vitro); T70 SNCRPKLtCCPtCRG (in vivo and in vitro); T235 NGHRRRLtWEAtPRS in Sina (in vivo and in vitro)
- STRAP (serine/threonine kinase receptor associated protein): T175 LWDHAtMtEVKsLNF (in vitro); S179 AtMtEVKsLNFNMSV (in vitro)
- ZNF622 (zinc finger protein 622): S314 WCNEkGksFYStEAV in zf-C2H2_2 (in vivo and in vitro); T318 kGksFYStEAVQAHM in zf-C2H2_2 (in vivo and in vitro)
